Escherichia_coli_MG1655_HMOs (BioModels MODEL2405300001): Propanoate metabolism
Organism: Escherichia coli
17 reactions and 33 genes.
The model assigns no subsystems; reactions are grouped by the KEGG pathway of their KEGG reaction, so a group may be only a fragment of its pathway.

1. Methylglyoxal synthase (MGSA), EC 4.2.3.3
   Dihydroxyacetone phosphate -> Methylglyoxal + Phosphate  (cytosol)
   Genes: NP_415483.2 (can also be spontaneous)

2. Aldose reductase (methylglyoxal) (ALR2), EC 1.1.1.-
   H+ + Methylglyoxal + Nicotinamide adenine dinucleotide phosphate - reduced -> Acetol cytosol + Nicotinamide adenine dinucleotide phosphate  (cytosol)
   Genes: NP_414743.1 or NP_415924.1 or NP_416295.1 or NP_417311.1 or NP_417474.1 or NP_417485.4

3. (S)-Methylmalonate semialdehyde:NAD+ oxidoreductase (CoA-propanoylating) (MMTSAO), EC 1.2.1.27
   Coenzyme A + (S)-Methylmalonate semialdehyde + Nicotinamide adenine dinucleotide -> CO2 + Nicotinamide adenine dinucleotide - reduced + Propanoyl-CoA  (cytosol)

4. 2-methylcitrate synthase (MCITS), EC 2.3.3.5
   H2O + Oxaloacetate + Propanoyl-CoA -> 2-Methylcitrate + Coenzyme A + H+  (cytosol)
   Genes: NP_414867.1

5. 2-methylcitrate dehydratase (MCITD), EC 4.2.1.79
   2-Methylcitrate -> Cis-2-Methylaconitate + H2O  (cytosol)
   Genes: NP_414868.1

6. 2-methylisocitrate dehydratase (MICITDr), EC 4.2.1.99
   Cis-2-Methylaconitate + H2O <-> Methylisocitrate  (cytosol)
   Genes: NP_414660.1 or NP_415292.2

7. Methylisocitrate lyase (MCITL2), EC 4.1.3.30
   Methylisocitrate <-> Pyruvate + Succinate  (cytosol)
   Genes: NP_414865.1

8. Succinyl-CoA synthetase (ADP-forming) (SUCOAS), EC 6.2.1.5
   ATP + Coenzyme A + Succinate <-> ADP + Phosphate + Succinyl-CoA  (cytosol)
   Genes: NP_414854.1 or (NP_415256.1 and NP_415257.1)

9. Methylmalonyl-CoA mutase (MMM2), EC 5.4.99.2
   Succinyl-CoA -> (R)-Methylmalonyl-CoA  (cytosol)
   Genes: NP_417392.1

10. Methylmalonyl-CoA epimerase (MME), EC 5.1.99.1
   (R)-Methylmalonyl-CoA <-> (S)-Methylmalonyl-CoA  (cytosol)

11. Methylmalonyl-CoA decarboxylase (MMCD), EC 4.1.1.41, 4.1.1.9
   H+ + (S)-Methylmalonyl-CoA -> CO2 + Propanoyl-CoA  (cytosol)
   Genes: NP_417394.4

12. Phosphate acetyltransferase (PTA2), EC 2.3.1.222, 2.3.1.8
   Phosphate + Propanoyl-CoA -> Coenzyme A + Propanoyl phosphate  (cytosol)
   Genes: NP_416800.1

13. 2-Oxobutanoate formate lyase (OBTFL), EC 2.3.1.54
   2-Oxobutanoate + Coenzyme A -> Formate + Propanoyl-CoA  (cytosol)
   Genes: NP_418796.1 or (NP_415422.1 and NP_415423.1) or (NP_415422.1 and YP_026205.1) or (NP_415422.1 and NP_415423.1 and NP_417074.1)

14. Acetyl-CoA:acetoacetyl-CoA transferase (ACACCT), EC 2.8.3.8, 2.8.3.9
   Acetoacetate + Acetyl-CoA -> Acetoacetyl-CoA + Acetate  (cytosol)
   Genes: NP_416209.1 or (NP_416725.1 and NP_416726.1)

15. Acetyl-CoA C-acetyltransferase (ACACT1r), EC 2.3.1.9
   2 Acetyl-CoA <-> Acetoacetyl-CoA + Coenzyme A  (cytosol)
   Genes: NP_416728.1 or NP_416844.1 or YP_026272.1

16. 3-ketoacyl-CoA thiolase (KAT1), EC 2.3.1.9
   Acetoacetyl-CoA + Coenzyme A -> 2 Acetyl-CoA  (cytosol)
   Genes: NP_416844.1 or YP_026272.1

17. Acetyl-CoA carboxylase (ACCOAC), EC 6.4.1.2
   Acetyl-CoA + ATP + Bicarbonate -> ADP + H+ + Malonyl CoA + Phosphate  (cytosol)
   Genes: (NP_414727.1 and NP_417722.1) or (NP_414727.1 and NP_416819.1 and NP_417722.1) or (NP_414727.1 and NP_416819.1 and NP_417721.1 and NP_417722.1)

Genes: NP_416209.1, NP_416725.1, NP_416726.1, NP_416728.1, NP_416844.1, YP_026272.1, NP_414727.1, NP_417722.1, NP_416819.1, NP_417721.1, NP_414743.1, NP_415924.1, NP_416295.1, NP_417311.1, NP_417474.1, NP_417485.4, NP_414868.1, NP_414865.1, NP_414867.1, NP_415483.2, NP_414660.1, NP_415292.2, NP_417394.4, NP_417392.1, NP_418796.1, NP_415422.1, NP_415423.1, YP_026205.1, NP_417074.1, NP_416800.1, NP_414854.1, NP_415256.1, NP_415257.1